Relations of Homo sapiens IFI27L2 in Comparative Toxicogenomics Database, through Pathway Commons

IFI27L2 is affected by 17beta-estradiol [PMID 23019147, 31614463]; 2,3,7,8-tetrachlorodibenzodioxine [PMID 20106945, 21632981]; 5-aza-2'-deoxycytidine [PMID 23300844]; 5-fluorouracil [PMID 16391804]; Arsenic [PMID 25304211]; avobenzone [PMID 29981360]; benzo[a]pyrene [PMID 22316170, 26238291, 30157460, 32234424]; chloropicrin [PMID 26352163]; cisplatin [PMID 23300844, 27594783]; dicrotophos [PMID 28302478]; doxorubicin [PMID 29803840]; ethylparaben [PMID 37690743]; irinotecan [PMID 16391804]; rotenone [PMID 29955902]; sodium arsenite [PMID 29301061]; sunitinib [PMID 31533062]; temozolomide [PMID 31758290].